ellipticine
Homo sapiens, Comparative Toxicogenomics Database, MeSH C034192

Ellipticine results in decreased expression of protein:
- BCL2, CCNB1, CDC25C, XIAP (PMID 16027529)
- CCND1, CDKN1B (PMID 21843585)

Ellipticine results in increased expression of protein:
- CDKN1A, CYP1A1, TP53 (PMID 29471073)
- BAX (PMID 16027529)
- CCNB1 (PMID 21843585)

Ellipticine results in increased activity of protein:
- CASP3, CASP9 (PMID 16027529)

Ellipticine results in increased phosphorylation of protein:
- MAPK1, MAPK3 (PMID 21843585)

Ellipticine results in increased expression of protein modified form:
- H2AX (PMID 30914192)

Ellipticine results in increased cleavage of protein:
- PARP1 (PMID 21843585)

Interactions in context:
- ellipticine results in decreased expression of and results in increased cleavage of BID protein (PMID 21843585)
- Acetylcysteine inhibits the reaction [ellipticine results in increased cleavage of and results in increased activity of CASP3 protein] (PMID 21843585)
- Butylated Hydroxyanisole inhibits the reaction [ellipticine results in increased cleavage of and results in increased activity of CASP3 protein] (PMID 21843585)
- ellipticine results in increased cleavage of and results in increased activity of CASP3 protein (PMID 21843585)
- pyrazolanthrone inhibits the reaction [ellipticine results in increased cleavage of and results in increased activity of CASP3 protein] (PMID 21843585)
- U 0126 inhibits the reaction [ellipticine results in increased cleavage of and results in increased activity of CASP3 protein] (PMID 21843585)
- Acetylcysteine inhibits the reaction [ellipticine results in increased cleavage of and results in increased activity of CASP7 protein] (PMID 21843585)
- Butylated Hydroxyanisole inhibits the reaction [ellipticine results in increased cleavage of and results in increased activity of CASP7 protein] (PMID 21843585)
- ellipticine results in increased cleavage of and results in increased activity of CASP7 protein (PMID 21843585)
- pyrazolanthrone inhibits the reaction [ellipticine results in increased cleavage of and results in increased activity of CASP7 protein] (PMID 21843585)
- U 0126 inhibits the reaction [ellipticine results in increased cleavage of and results in increased activity of CASP7 protein] (PMID 21843585)
- ellipticine results in increased cleavage of and results in increased activity of CASP8 protein (PMID 21843585)
- ellipticine results in increased cleavage of and results in increased activity of CASP9 protein (PMID 21843585)
- ellipticine results in decreased expression of and results in increased phosphorylation of CDK1 protein (PMID 16027529)
- [ellipticine results in increased susceptibility to Benzo(a)pyrene] which results in increased expression of CDKN1A protein (PMID 29471073)
- TP53 protein promotes the reaction [ellipticine results in increased expression of CDKN1A protein] (PMID 29471073)
- TP53 protein promotes the reaction [[ellipticine results in increased susceptibility to Benzo(a)pyrene] which results in increased expression of CDKN1A protein] (PMID 29471073)
- CYP1A1 protein results in increased metabolism of ellipticine (PMID 22917556)
- ellipticine inhibits the reaction [Benzo(a)pyrene results in increased expression of CYP1A1 protein] (PMID 29471073)
- ellipticine inhibits the reaction [Tetrachlorodibenzodioxin results in increased activity of CYP1A1 protein] (PMID 18493746)
- TP53 protein promotes the reaction [ellipticine inhibits the reaction [Benzo(a)pyrene results in increased expression of CYP1A1 protein]] (PMID 29471073)
- TP53 protein promotes the reaction [ellipticine results in increased expression of CYP1A1 protein] (PMID 29471073)
- CYP1A2 protein results in increased metabolism of ellipticine (PMID 22917556)
- ellipticine inhibits the reaction [Tetrachlorodibenzodioxin results in increased activity of CYP1A2 protein] (PMID 18493746)
- CYP1B1 protein results in increased metabolism of ellipticine (PMID 22917556)
- CYP2C19 protein results in increased metabolism of ellipticine (PMID 22917556)
- CYP2C9 protein mutant form results in increased metabolism of ellipticine (PMID 22917556)
- CYP2D6 protein mutant form results in increased metabolism of ellipticine (PMID 22917556)
- CYP2E1 protein results in increased metabolism of ellipticine (PMID 22917556)
- [CYP3A4 protein co-treated with NADP] results in increased oxidation of ellipticine (PMID 30914192)
- [[CYP3A4 protein co-treated with NADP] results in increased oxidation of ellipticine] which results in increased chemical synthesis of 12-hydroxyellipticine (PMID 30914192)
- [[CYP3A4 protein co-treated with NADP] results in increased oxidation of ellipticine] which results in increased chemical synthesis of 13-hydroxyellipticine (PMID 30914192)
- [[CYP3A4 protein co-treated with NADP] results in increased oxidation of ellipticine] which results in increased chemical synthesis of 9-hydroxyellipticine (PMID 30914192)
- [CYP3A4 protein co-treated with POR protein co-treated with NADP] results in increased oxidation of ellipticine (PMID 22390216)
- CYP3A4 protein results in increased metabolism of ellipticine (PMID 22917556)
- Protons inhibits the reaction [[CYP3A4 protein co-treated with NADP] results in increased oxidation of ellipticine] (PMID 30914192)
- Protons inhibits the reaction [[[CYP3A4 protein co-treated with NADP] results in increased oxidation of ellipticine] which results in increased chemical synthesis of 12-hydroxyellipticine] (PMID 30914192)
- Protons inhibits the reaction [[[CYP3A4 protein co-treated with NADP] results in increased oxidation of ellipticine] which results in increased chemical synthesis of 13-hydroxyellipticine] (PMID 30914192)
- Protons inhibits the reaction [[[CYP3A4 protein co-treated with NADP] results in increased oxidation of ellipticine] which results in increased chemical synthesis of 9-hydroxyellipticine] (PMID 30914192)
- [ellipticine binds to FTL protein] which results in increased expression of H2AX protein modified form (PMID 30914192)
- FTL protein binds to and results in decreased uptake of ellipticine (PMID 30914192)
- Acetylcysteine inhibits the reaction [ellipticine results in increased phosphorylation of MAPK1 protein] (PMID 21843585)
- Butylated Hydroxyanisole inhibits the reaction [ellipticine results in increased phosphorylation of MAPK1 protein] (PMID 21843585)
- Acetylcysteine inhibits the reaction [ellipticine results in increased phosphorylation of MAPK3 protein] (PMID 21843585)
- Butylated Hydroxyanisole inhibits the reaction [ellipticine results in increased phosphorylation of MAPK3 protein] (PMID 21843585)
- MDM2 promoter SNP results in decreased susceptibility to ellipticine (PMID 17575151)
- TOP2B protein mutant form results in decreased susceptibility to ellipticine (PMID 16239602)
- TOP2B protein mutant form results in increased susceptibility to ellipticine (PMID 15322234)
- TP53 protein results in increased susceptibility to ellipticine (PMID 29471073)

Effects on cell and tissue processes:
- ellipticine results in decreased benzene-containing compound metabolic process, in HCT116 Cells (PMID 29471073)
- [ellipticine results in decreased benzene-containing compound metabolic process] which results in decreased chemical synthesis of benzo(a)pyrene 7,8-dihydrodiol, in HCT116 Cells (PMID 29471073)
- ellipticine results in increased DNA modification, in HCT116 Cells (PMID 29471073)
- ellipticine results in increased DNA modification, in Neural Stem Cells, Cell Line, Tumor (PMID 30914192)
- [ellipticine results in increased DNA modification] promotes the reaction [12-hydroxyellipticine binds to Deoxyguanosine], in Neural Stem Cells, Cell Line, Tumor (PMID 30914192)
- [ellipticine results in increased DNA modification] promotes the reaction [13-hydroxyellipticine binds to Deoxyguanosine], in Neural Stem Cells, Cell Line, Tumor (PMID 30914192)
- FTL protein inhibits the reaction [ellipticine results in increased DNA modification], in Neural Stem Cells, Cell Line, Tumor (PMID 30914192)
- FTL protein inhibits the reaction [[ellipticine results in increased DNA modification] promotes the reaction [12-hydroxyellipticine binds to Deoxyguanosine]], in Neural Stem Cells, Cell Line, Tumor (PMID 30914192)
- FTL protein inhibits the reaction [[ellipticine results in increased DNA modification] promotes the reaction [13-hydroxyellipticine binds to Deoxyguanosine]], in Neural Stem Cells, Cell Line, Tumor (PMID 30914192)
- [FTL protein results in decreased import into nucleus] which affects the localization of ellipticine, in Neural Stem Cells, Cell Line, Tumor (PMID 30914192)
- [FTL protein results in decreased import into nucleus] which affects the localization of ellipticine, in Skin, Fibroblasts, Cells, Cultured (PMID 30914192)
- [ellipticine binds to FTL protein] which results in increased negative regulation of G1/S transition of mitotic cell cycle, in Skin, Fibroblasts, Cells, Cultured (PMID 30914192)
- ellipticine results in increased negative regulation of G1/S transition of mitotic cell cycle, in Skin, Fibroblasts, Cells, Cultured (PMID 30914192)
- [ellipticine binds to FTL protein] which results in increased negative regulation of G2/M transition of mitotic cell cycle, in Neural Stem Cells, Cell Line, Tumor (PMID 30914192)
- ellipticine results in increased negative regulation of G2/M transition of mitotic cell cycle, in Neural Stem Cells, Cell Line, Tumor (PMID 30914192)
- [ellipticine binds to FTL protein] which results in increased positive regulation of apoptotic process, in Neural Stem Cells, Cell Line, Tumor (PMID 30914192)
- ellipticine results in increased positive regulation of apoptotic process, in Neural Stem Cells, Cell Line, Tumor (PMID 30914192)
- ellipticine results in increased positive regulation of cell death, in HCT116 Cells (PMID 29471073)
- ellipticine results in increased positive regulation of cell death, in MCF-7 Cells (PMID 31433962)
